# RAP1GAP2 (RAP1 GTPase activating protein 2)

Organism: Homo sapiens
Source: PhosphoSitePlus regulatory sites

Modified sites with a known effect (2):
- S7 phosphorylation: _MFGRKRsVSFGGFG | function: molecular association, regulation | process: cell adhesion, induced | protein binding: 14-3-3 zeta (disrupted); 14-3-3 beta (disrupted) | PMID 18039662
- S9 phosphorylation: FGRKRSVsFGGFGWI | function: molecular association, regulation | protein binding: 14-3-3 beta (induced); 14-3-3 zeta (induced) | note: 14-3-3 binding attenuates Rap1GAP2 mediated inhibition of cell adhesion | PMID 18039662

Protein type: GAP; GAP, Ras
UniProt: Q684P5
